Olfr794 (MGI:MGI:3030628)
Organism: Mus musculus
Type: Gene Ontology causal activity model

Annotated activities:
- Or6c88 acts causally upstream of or within G protein-coupled receptor signaling pathway [PMID 14611657]
- Or6c88 acts causally upstream of or within sensory perception of smell [PMID 14611657]
- Or6c88 has olfactory receptor activity [PMID 14611657]
Other statements:
- Or6c88 (located in membrane) [PMID 14611657]